Causal activity model. Organism: Homo sapiens.

1. molecular condensate scaffold activity, enabled by WNK1 [PMID 36318922]
   occurs in: cytoplasm [PMID 36318922]
   part of: membraneless organelle assembly (part of cell volume homeostasis (part of cellular hyperosmotic response)) [PMID 36318922]
   directly positively regulates (+) step 2 (WNK1 protein serine/threonine kinase activity) [PMID 36318922]

2. protein serine/threonine kinase activity, enabled by WNK1 [PMID 36318922]
   input: OXSR1 [PMID 36318922]; STK39 [PMID 36318922]
   occurs in: cytoplasm [PMID 36318922]
   part of: cell volume homeostasis (part of cellular hyperosmotic response) [PMID 36318922]
   directly positively regulates (+) step 4 (OXSR1 protein serine/threonine kinase activity) [PMID 36318922]; step 3 (STK39 protein serine/threonine kinase activity) [PMID 36318922]

3. protein serine/threonine kinase activity, enabled by STK39 [PMID 19665974]
   input: SLC12A6 [PMID 19665974]; SLC12A2 [PMID 16669787]; SLC12A1 [PMID 21321328]
   occurs in: cytoplasm [GO_REF:0000033]
   part of: cell volume homeostasis (part of cellular hyperosmotic response) [PMID 36318922]
   directly negatively regulates (-) step 5 (SLC12A6 potassium:chloride symporter activity) [PMID 19665974]
   directly positively regulates (+) step 7 (SLC12A1 sodium:potassium:chloride symporter activity) [PMID 19665974]; step 6 (SLC12A2 sodium:potassium:chloride symporter activity) [PMID 19665974]

4. protein serine/threonine kinase activity, enabled by OXSR1 [PMID 21321328]
   input: SLC12A1 [PMID 21321328]; SLC12A2 [PMID 16669787]; SLC12A6 [PMID 19665974]
   occurs in: cytoplasm [PMID 22989884]
   part of: cell volume homeostasis (part of cellular hyperosmotic response) [PMID 36318922]
   directly negatively regulates (-) step 5 (SLC12A6 potassium:chloride symporter activity) [PMID 21321328]
   directly positively regulates (+) step 7 (SLC12A1 sodium:potassium:chloride symporter activity) [PMID 21321328]; step 6 (SLC12A2 sodium:potassium:chloride symporter activity) [PMID 21321328]

5. potassium:chloride symporter activity, enabled by SLC12A6 [PMID 19665974]
   occurs in: plasma membrane [PMID 19665974]
   part of: potassium ion transmembrane transport (part of cell volume homeostasis) [PMID 19665974]

6. sodium:potassium:chloride symporter activity, enabled by SLC12A2 [PMID 7629105]
   occurs in: basolateral plasma membrane [PMID 7629105]
   part of: cell volume homeostasis [PMID 27782176]

7. sodium:potassium:chloride symporter activity, enabled by SLC12A1 [PMID 21321328]
   occurs in: apical plasma membrane [PMID 21321328]
   part of: cell volume homeostasis [PMID 21321328]

Gene products: OXSR1, SLC12A1, SLC12A2, SLC12A6, STK39, WNK1

Model: Activation of the WNK1-SPAK/OSR1 kinase cascade in response to hyperosmotic stress, leading to promote ion influx and prevent ion efflux (Human)